Regulated entity: NRZ complex
Type: complex
Organism: Homo sapiens
Identifier: SIGNOR-C358
Members: NBAS, ZW10, RINT1

Curated causal relations that act on it:
1. NBAS (NBAS subunit of NRZ tethering complex) is a component of NRZ complex (complex).
  Evidence (PMID 25364732): NRZ complex, which comprises NAG, RINT1, and ZW10, is also involved in Golgi-to-ER retrograde transport, but each component of the complex has diverse cellular functions including endosome-to-Golgi transport, cytokinesis, cell cycle checkpoint, autophagy, and mRNA decay.
2. RINT1 (RAD50-interacting protein 1) is a component of NRZ complex (complex).
  Evidence (PMID 25364732): NRZ complex, which comprises NAG, RINT1, and ZW10, is also involved in Golgi-to-ER retrograde transport, but each component of the complex has diverse cellular functions including endosome-to-Golgi transport, cytokinesis, cell cycle checkpoint, autophagy, and mRNA decay.
3. ZW10 (Centromere/kinetochore protein zw10 homolog) is a component of NRZ complex (complex).
  Evidence (PMID 25364732): NRZ complex, which comprises NAG, RINT1, and ZW10, is also involved in Golgi-to-ER retrograde transport, but each component of the complex has diverse cellular functions including endosome-to-Golgi transport, cytokinesis, cell cycle checkpoint, autophagy, and mRNA decay.